Pathway: Glycolipid metabolism
Organism: Bos taurus (Bovine)

Class: Glycolipid metabolism

Member: Pancreatic lipase-related protein 2, gene PNLIPRP2, UniProt A5PK46, EC 3.1.1.26, 3.1.1.3
  a triacylglycerol + H2O => a diacylglycerol + a fatty acid + H(+) [RHEA:12044]
  a 1,2-diacyl-3-O-(beta-D-galactosyl)-sn-glycerol + 2 H2O => 3-beta-D-galactosyl-sn-glycerol + 2 a fatty acid + 2 H(+) [RHEA:13189]
  1,2,3-tri-(9Z-octadecenoyl)-glycerol + H2O => di-(9Z)-octadecenoylglycerol + (9Z)-octadecenoate + H(+) [RHEA:38575]
  di-(9Z)-octadecenoylglycerol + H2O => (9Z-octadecenoyl)-glycerol + (9Z)-octadecenoate + H(+) [RHEA:47868]
  (9Z-octadecenoyl)-glycerol + H2O => glycerol + (9Z)-octadecenoate + H(+) [RHEA:39955]
  1-(9Z-octadecenoyl)-glycerol + H2O => glycerol + (9Z)-octadecenoate + H(+) [RHEA:38487]
  1,2,3-tripropanoylglycerol + H2O => dipropanoylglycerol + propanoate + H(+) [RHEA:48024]
  1,2,3-tributanoylglycerol + H2O => dibutanoylglycerol + butanoate + H(+) [RHEA:40475]
  1,2,3-trioctanoylglycerol + H2O => dioctanoylglycerol + octanoate + H(+) [RHEA:47864]
  1,2-didecanoylglycerol + H2O => decanoylglycerol + decanoate + H(+) [RHEA:48596]
  long chain 1,2-diacyl-3-O-beta-D-galactosyl-sn-glycerol + H2O => long chain acyl-3-O-beta-D-galactosyl-sn-glycerol + a fatty acid + H(+) [RHEA:48700]
  1,2-dioctanoyl-3-O-beta-D-galactosyl-sn-glycerol + H2O => octanoyl-3-(beta-D-galactosyl)-sn-glycerol + octanoate + H(+) [RHEA:48696]
  1,2-didodecanoyl-3-beta-D-galactosyl-sn-glycerol + H2O => dodecanoyl-3-beta-D-galactosyl-sn-glycerol + dodecanoate + H(+) [RHEA:48540]
  1-beta-D-galactosyl-2,3-didodecanoyl-sn-glycerol + H2O => 1-beta-D-galactosyl-dodecanoyl-sn-glycerol + dodecanoate + H(+) [RHEA:48536]
  a 1,2-diacyl-3-O-[alpha-D-galactosyl-(1->6)-beta-D-galactosyl]-sn-glycerol + H2O => acyl-3-O-[alpha-D-galactosyl-(1->6)-beta-D-galactosyl]-sn-glycerol + a fatty acid + H(+) [RHEA:48372]
  long chain 1,2-diacyl-3-O-[alpha-D-galactosyl-(1->6)-beta-D-galactosyl]-sn-glycerol + H2O => long chain acyl-3-O-[alpha-D-galactosyl-(1->6)-beta-D-galactosyl]-sn-glycerol + a fatty acid + H(+) [RHEA:48708]
  1,2-dioctanoyl-3-O-[alpha-D-galactosyl-(1->6)-beta-D-galactosyl]-sn-glycerol + H2O => octanoyl-3-O-[alpha-D-galactosyl-(1->6)-beta-D-galactosyl]-sn-glycerol + octanoate + H(+) [RHEA:48692]
  1,2-didodecanoyl-3-O-[alpha-D-galactosyl-(1->6)-beta-D-galactosyl]-sn-glycerol + H2O => dodecanoyl-3-O-[alpha-D-galactosyl-(1->6)-beta-D-galactosyl]-sn-glycerol + dodecanoate + H(+) [RHEA:48516]
  a 1,2-diacyl-sn-glycero-3-phosphocholine + H2O => a monoacyl-sn-glycero-3-phosphocholine + a fatty acid + H(+) [RHEA:44664]
  Location: Secreted. Zymogen granule membrane; Peripheral membrane protein. Cell projection, neuron projection
  Evidence for the pathway: by similarity
